Text mining of the figure suggests these Homo sapiens genes: ATP7A, ATP7B, EGFR, GRB2, SHE, CTNNB1, ATM, GSK3B, ATR, MTOR, MEF2D

Caption: Multiple signaling pathways in the non-immune TME in AOC. ATP7A/B causes the efflux of platinum drugs. PI3K/AKT/mTOR signaling pathway promotes tumor proliferation, induces EMT and enhances tumor metastasis, inhibits apoptosis and protects against autophagy in AOC. RAS/RAF/MAPK signaling pathway promotes proliferation in tumor. Wnt/β-catenin signaling pathway stimulates cell proliferation and abnormal glycolysis in AOC. BRCA cause DNA damage repair
Paper: A new strategy for the treatment of advanced ovarian cancer: utilizing nanotechnology to regulate the tumor microenvironment. Zixuan Xiong, et al. Front Immunol. 2025;16(NA). PMC11860879, F2
Pathway figure: Multiple signaling pathways in the non-immune TME in AOC
